Reactions and enzymes of one metabolic pathway
- carboxybiotin decarboxylase (EC 7.2.4.1): a carboxybiotinyl-[protein] + n Na+[side 1] + H+[side 2] = CO2 + a biotinyl-[protein] + n Na+[side 2]
   note: natural substrates, protein
   ids: MetaCyc RXN-9777; BRENDA BR48973
- acetyl-S-ACP:malonate ACP transferase (EC 2.3.1.187): acetyl-[holo malonate decarboxylase acyl-carrier protein] + malonate = malonyl-[holo malonate decarboxylase acyl-carrier protein] + acetate
   note: natural substrates, generic, protein
   ids: MetaCyc RXN-9729
- malonyl-S-ACP:biotin-protein carboxyltransferase (EC 2.1.3.10): malonyl-[holo malonate decarboxylase acyl-carrier protein] + [a biotinylated MadF protein] = acetyl-[holo malonate decarboxylase acyl-carrier protein] + [a carboxylated biotinylated MadF protein]
   note: natural substrates, generic, protein
   ids: MetaCyc RXN-9775
- acetate-[acyl-carrier protein] ligase (EC 6.2.1.35): [a holo malonate decarboxylase acyl-carrier-protein] + ATP + acetate = acetyl-[holo malonate decarboxylase acyl-carrier protein] + AMP + diphosphate
   note: natural substrates, generic, protein
   ids: MetaCyc RXN-9776
Gene names in square brackets are Swiss-Prot proteins with that EC number.

Pathway: malonate degradation II (biotin-dependent) (MetaCyc pathway; reactions matched in BKMS-react)